Peptidoglycan biosynthesis: steps and enzymes across species

Class: Cell wall biogenesis. Curated in 855 organisms.

Members:
- Phospho-N-acetylmuramoyl-pentapeptide-transferase (EC 2.7.8.13), 715 proteins: UDP-N-acetyl-alpha-D-muramoyl-L-alanyl-gamma-D-glutamyl-meso-2,6-diaminopimeloyl-D-alanyl-D-alanine + di-trans,octa-cis-undecaprenyl phosphate = di-trans,octa-cis-undecaprenyl diphospho-N-acetyl-alpha-D-muramoyl-L-alanyl-D-glutamyl-meso-2,6-diaminopimeloyl-D-alanyl-D-alanine + UMP
- UDP-N-acetylmuramate--L-alanine ligase (EC 6.3.2.8), 675 proteins: UDP-N-acetyl-alpha-D-muramate + L-alanine + ATP = UDP-N-acetyl-alpha-D-muramoyl-L-alanine + ADP + phosphate + H(+)
- UDP-N-acetylglucosamine--N-acetylmuramyl-(pentapeptide) pyrophosphoryl-undecaprenol N-acetylglucosamine transferase (EC 2.4.1.227), 674 proteins: di-trans,octa-cis-undecaprenyl diphospho-N-acetyl-alpha-D-muramoyl-L-alanyl-D-glutamyl-meso-2,6-diaminopimeloyl-D-alanyl-D-alanine + UDP-N-acetyl-alpha-D-glucosamine = di-trans,octa-cis-undecaprenyl diphospho-[N-acetyl-alpha-D-glucosaminyl-(1->4)]-N-acetyl-alpha-D-muramoyl-L-alanyl-D-glutamyl-meso-2,6-diaminopimeloyl-D-alanyl-D-alanine + UDP + H(+)
- D-alanine--D-alanine ligase (EC 6.3.2.4), 547 proteins: 2 D-alanine + ATP = D-alanyl-D-alanine + ADP + phosphate + H(+)
- UDP-N-acetylmuramoylalanine--D-glutamate ligase (EC 6.3.2.9), 475 proteins: UDP-N-acetyl-alpha-D-muramoyl-L-alanine + D-glutamate + ATP = UDP-N-acetyl-alpha-D-muramoyl-L-alanyl-D-glutamate + ADP + phosphate + H(+)
- UDP-N-acetylglucosamine 1-carboxyvinyltransferase (EC 2.5.1.7), 462 proteins: phosphoenolpyruvate + UDP-N-acetyl-alpha-D-glucosamine = UDP-N-acetyl-3-O-(1-carboxyvinyl)-alpha-D-glucosamine + phosphate
- UDP-N-acetylenolpyruvoylglucosamine reductase (EC 1.3.1.98), 458 proteins: UDP-N-acetyl-alpha-D-muramate + NADP(+) = UDP-N-acetyl-3-O-(1-carboxyvinyl)-alpha-D-glucosamine + NADPH + H(+)
- Glutamate racemase (EC 5.1.1.3), 332 proteins: L-glutamate = D-glutamate
- Biosynthetic peptidoglycan transglycosylase (EC 2.4.99.28), 168 proteins: [GlcNAc-(1->4)-Mur2Ac(oyl-L-Ala-gamma-D-Glu-L-Lys-D-Ala-D-Ala)](n)-di-trans,octa-cis-undecaprenyl diphosphate + beta-D-GlcNAc-(1->4)-Mur2Ac(oyl-L-Ala-gamma-D-Glu-L-Lys-D-Ala-D-Ala)-di-trans,octa-cis-undecaprenyl diphosphate = [GlcNAc-(1->4)-Mur2Ac(oyl-L-Ala-gamma-D-Glu-L-Lys-D-Ala-D-Ala)](n+1)-di-trans,octa-cis-undecaprenyl diphosphate + di-trans,octa-cis-undecaprenyl diphosphate + H(+)
- UDP-N-acetylmuramoyl-L-alanyl-D-glutamate--2,6-diaminopimelate ligase (EC 6.3.2.13), 145 proteins: UDP-N-acetyl-alpha-D-muramoyl-L-alanyl-D-glutamate + meso-2,6-diaminopimelate + ATP = UDP-N-acetyl-alpha-D-muramoyl-L-alanyl-gamma-D-glutamyl-meso-2,6-diaminopimelate + ADP + phosphate + H(+)
- Probable peptidoglycan glycosyltransferase FtsW (EC 2.4.99.28), 75 proteins: [GlcNAc-(1->4)-Mur2Ac(oyl-L-Ala-gamma-D-Glu-L-Lys-D-Ala-D-Ala)](n)-di-trans,octa-cis-undecaprenyl diphosphate + beta-D-GlcNAc-(1->4)-Mur2Ac(oyl-L-Ala-gamma-D-Glu-L-Lys-D-Ala-D-Ala)-di-trans,octa-cis-undecaprenyl diphosphate = [GlcNAc-(1->4)-Mur2Ac(oyl-L-Ala-gamma-D-Glu-L-Lys-D-Ala-D-Ala)](n+1)-di-trans,octa-cis-undecaprenyl diphosphate + di-trans,octa-cis-undecaprenyl diphosphate + H(+)
- UDP-N-acetylglucosamine 1-carboxyvinyltransferase 1 (EC 2.5.1.7), 52 proteins: phosphoenolpyruvate + UDP-N-acetyl-alpha-D-glucosamine = UDP-N-acetyl-3-O-(1-carboxyvinyl)-alpha-D-glucosamine + phosphate
- UDP-N-acetylglucosamine 1-carboxyvinyltransferase 2 (EC 2.5.1.7), 52 proteins: phosphoenolpyruvate + UDP-N-acetyl-alpha-D-glucosamine = UDP-N-acetyl-3-O-(1-carboxyvinyl)-alpha-D-glucosamine + phosphate
- UDP-N-acetylmuramoyl-L-alanyl-D-glutamate--L-lysine ligase (EC 6.3.2.7), 37 proteins: UDP-N-acetyl-alpha-D-muramoyl-L-alanyl-D-glutamate + L-lysine + ATP = UDP-N-acetyl-alpha-D-muramoyl-L-alanyl-gamma-D-glutamyl-L-lysine + ADP + phosphate + H(+)
- Penicillin-binding protein 1A (EC 2.4.99.28, 3.4.16.4), 31 proteins: [GlcNAc-(1->4)-Mur2Ac(oyl-L-Ala-gamma-D-Glu-L-Lys-D-Ala-D-Ala)](n)-di-trans,octa-cis-undecaprenyl diphosphate + beta-D-GlcNAc-(1->4)-Mur2Ac(oyl-L-Ala-gamma-D-Glu-L-Lys-D-Ala-D-Ala)-di-trans,octa-cis-undecaprenyl diphosphate = [GlcNAc-(1->4)-Mur2Ac(oyl-L-Ala-gamma-D-Glu-L-Lys-D-Ala-D-Ala)](n+1)-di-trans,octa-cis-undecaprenyl diphosphate + di-trans,octa-cis-undecaprenyl diphosphate + H(+); Preferential cleavage: (Ac)2-L-Lys-D-Ala-|-D-Ala. Also transpeptidation of peptidyl-alanyl moieties that are N-acyl substituents of D-alanine.
- Peptidoglycan editing factor PgeF (EC 3.5.-.-), 31 proteins
- UDP-N-acetylmuramyl-tripeptide synthetase (EC 6.3.2.-), 22 proteins
- Probable lipid II flippase MurJ, 21 proteins
- D-alanine--D-alanine ligase A (EC 6.3.2.4), 18 proteins: 2 D-alanine + ATP = D-alanyl-D-alanine + ADP + phosphate + H(+)
- D-alanine--D-alanine ligase B (EC 6.3.2.4), 18 proteins: 2 D-alanine + ATP = D-alanyl-D-alanine + ADP + phosphate + H(+)
- Monofunctional glycosyltransferase (EC 2.4.99.28), 18 proteins: [GlcNAc-(1->4)-Mur2Ac(oyl-L-Ala-gamma-D-Glu-L-Lys-D-Ala-D-Ala)](n)-di-trans,octa-cis-undecaprenyl diphosphate + beta-D-GlcNAc-(1->4)-Mur2Ac(oyl-L-Ala-gamma-D-Glu-L-Lys-D-Ala-D-Ala)-di-trans,octa-cis-undecaprenyl diphosphate = [GlcNAc-(1->4)-Mur2Ac(oyl-L-Ala-gamma-D-Glu-L-Lys-D-Ala-D-Ala)](n+1)-di-trans,octa-cis-undecaprenyl diphosphate + di-trans,octa-cis-undecaprenyl diphosphate + H(+)
- UDP-N-acetylmuramoyl-tripeptide--D-alanyl-D-alanine ligase (EC 6.3.2.10), 18 proteins: D-alanyl-D-alanine + UDP-N-acetyl-alpha-D-muramoyl-L-alanyl-gamma-D-glutamyl-meso-2,6-diaminopimelate + ATP = UDP-N-acetyl-alpha-D-muramoyl-L-alanyl-gamma-D-glutamyl-meso-2,6-diaminopimeloyl-D-alanyl-D-alanine + ADP + phosphate + H(+)
- Alanine racemase, biosynthetic (EC 5.1.1.1), 12 proteins: L-alanine = D-alanine
- UDP-N-acetylmuramoyl-L-alanine--L-glutamate ligase (EC 6.3.2.53), 10 proteins: UDP-N-acetyl-alpha-D-muramoyl-L-alanine + L-glutamate + ATP = UDP-N-acetyl-alpha-D-muramoyl-L-alanyl-L-glutamate + ADP + phosphate + H(+)
- Peptidoglycan D,D-transpeptidase FtsI (EC 3.4.16.4), 7 proteins: Preferential cleavage: (Ac)2-L-Lys-D-Ala-|-D-Ala. Also transpeptidation of peptidyl-alanyl moieties that are N-acyl substituents of D-alanine.
- Peptidoglycan D,D-transpeptidase MrdA (EC 3.4.16.4), 7 proteins: Preferential cleavage: (Ac)2-L-Lys-D-Ala-|-D-Ala. Also transpeptidation of peptidyl-alanyl moieties that are N-acyl substituents of D-alanine.
- UDP-N-acetylenolpyruvoylglucosamine reductase 1 (EC 1.3.1.98), 7 proteins: UDP-N-acetyl-alpha-D-muramate + NADP(+) = UDP-N-acetyl-3-O-(1-carboxyvinyl)-alpha-D-glucosamine + NADPH + H(+)
- UDP-N-acetylenolpyruvoylglucosamine reductase 2 (EC 1.3.1.98), 7 proteins: UDP-N-acetyl-alpha-D-muramate + NADP(+) = UDP-N-acetyl-3-O-(1-carboxyvinyl)-alpha-D-glucosamine + NADPH + H(+)
- Peptidoglycan glycosyltransferase MrdB (EC 2.4.99.28), 6 proteins: [GlcNAc-(1->4)-Mur2Ac(oyl-L-Ala-gamma-D-Glu-L-Lys-D-Ala-D-Ala)](n)-di-trans,octa-cis-undecaprenyl diphosphate + beta-D-GlcNAc-(1->4)-Mur2Ac(oyl-L-Ala-gamma-D-Glu-L-Lys-D-Ala-D-Ala)-di-trans,octa-cis-undecaprenyl diphosphate = [GlcNAc-(1->4)-Mur2Ac(oyl-L-Ala-gamma-D-Glu-L-Lys-D-Ala-D-Ala)](n+1)-di-trans,octa-cis-undecaprenyl diphosphate + di-trans,octa-cis-undecaprenyl diphosphate + H(+)
- Peptidoglycan glycosyltransferase RodA (EC 2.4.99.28), 6 proteins: [GlcNAc-(1->4)-Mur2Ac(oyl-L-Ala-gamma-D-Glu-L-Lys-D-Ala-D-Ala)](n)-di-trans,octa-cis-undecaprenyl diphosphate + beta-D-GlcNAc-(1->4)-Mur2Ac(oyl-L-Ala-gamma-D-Glu-L-Lys-D-Ala-D-Ala)-di-trans,octa-cis-undecaprenyl diphosphate = [GlcNAc-(1->4)-Mur2Ac(oyl-L-Ala-gamma-D-Glu-L-Lys-D-Ala-D-Ala)](n+1)-di-trans,octa-cis-undecaprenyl diphosphate + di-trans,octa-cis-undecaprenyl diphosphate + H(+)
- UDP-N-acetylglucosamine--N-acetylmuramyl-(pentapeptide) pyrophosphoryl-undecaprenol N-acetylglucosamine transferase 1 (EC 2.4.1.227), 6 proteins: di-trans,octa-cis-undecaprenyl diphospho-N-acetyl-alpha-D-muramoyl-L-alanyl-D-glutamyl-meso-2,6-diaminopimeloyl-D-alanyl-D-alanine + UDP-N-acetyl-alpha-D-glucosamine = di-trans,octa-cis-undecaprenyl diphospho-[N-acetyl-alpha-D-glucosaminyl-(1->4)]-N-acetyl-alpha-D-muramoyl-L-alanyl-D-glutamyl-meso-2,6-diaminopimeloyl-D-alanyl-D-alanine + UDP + H(+)
- UDP-N-acetylglucosamine--N-acetylmuramyl-(pentapeptide) pyrophosphoryl-undecaprenol N-acetylglucosamine transferase 2 (EC 2.4.1.227), 6 proteins: di-trans,octa-cis-undecaprenyl diphospho-N-acetyl-alpha-D-muramoyl-L-alanyl-D-glutamyl-meso-2,6-diaminopimeloyl-D-alanyl-D-alanine + UDP-N-acetyl-alpha-D-glucosamine = di-trans,octa-cis-undecaprenyl diphospho-[N-acetyl-alpha-D-glucosaminyl-(1->4)]-N-acetyl-alpha-D-muramoyl-L-alanyl-D-glutamyl-meso-2,6-diaminopimeloyl-D-alanyl-D-alanine + UDP + H(+)
- D-alanyl-D-alanine carboxypeptidase DacA (EC 3.4.16.4), 5 proteins: Preferential cleavage: (Ac)2-L-Lys-D-Ala-|-D-Ala. Also transpeptidation of peptidyl-alanyl moieties that are N-acyl substituents of D-alanine.
- Penicillin-binding protein 1B (EC 2.4.99.28, 3.4.16.4), 5 proteins: [GlcNAc-(1->4)-Mur2Ac(oyl-L-Ala-gamma-D-Glu-L-Lys-D-Ala-D-Ala)](n)-di-trans,octa-cis-undecaprenyl diphosphate + beta-D-GlcNAc-(1->4)-Mur2Ac(oyl-L-Ala-gamma-D-Glu-L-Lys-D-Ala-D-Ala)-di-trans,octa-cis-undecaprenyl diphosphate = [GlcNAc-(1->4)-Mur2Ac(oyl-L-Ala-gamma-D-Glu-L-Lys-D-Ala-D-Ala)](n+1)-di-trans,octa-cis-undecaprenyl diphosphate + di-trans,octa-cis-undecaprenyl diphosphate + H(+); Preferential cleavage: (Ac)2-L-Lys-D-Ala-|-D-Ala. Also transpeptidation of peptidyl-alanyl moieties that are N-acyl substituents of D-alanine.
- Lipid II flippase MurJ, 4 proteins
- Probable peptidoglycan D,D-transpeptidase PenA (EC 3.4.16.4), 4 proteins: Preferential cleavage: (Ac)2-L-Lys-D-Ala-|-D-Ala. Also transpeptidation of peptidyl-alanyl moieties that are N-acyl substituents of D-alanine.
- Bifunctional enzyme MurC/Ddl (EC 6.3.2.8, 6.3.2.4), 4 proteins: UDP-N-acetyl-alpha-D-muramate + L-alanine + ATP = UDP-N-acetyl-alpha-D-muramoyl-L-alanine + ADP + phosphate + H(+); 2 D-alanine + ATP = D-alanyl-D-alanine + ADP + phosphate + H(+)
- Probable L,D-transpeptidase YbiS (EC 2.-.-.-), 3 proteins
- Probable L,D-transpeptidase ErfK/SrfK (EC 2.-.-.-), 3 proteins
- Putative L,D-transpeptidase YkuD (EC 2.-.-.-), 3 proteins
- Peptidoglycan D,D-transpeptidase PbpA (EC 3.4.16.4), 3 proteins: Preferential cleavage: (Ac)2-L-Lys-D-Ala-|-D-Ala. Also transpeptidation of peptidyl-alanyl moieties that are N-acyl substituents of D-alanine.
- D-alanyl-D-alanine carboxypeptidase (EC 3.4.16.4), 3 proteins: Preferential cleavage: (Ac)2-L-Lys-D-Ala-|-D-Ala. Also transpeptidation of peptidyl-alanyl moieties that are N-acyl substituents of D-alanine.
- Lipid II isoglutaminyl synthase (glutamine-hydrolyzing) subunit GatD (EC 6.3.5.13, 3.5.1.2), 3 proteins: beta-D-GlcNAc-(1->4)-Mur2Ac(oyl-L-Ala-gamma-D-Glu-L-Lys-D-Ala-D-Ala)-di-trans,octa-cis-undecaprenyl diphosphate + L-glutamine + ATP + H2O = beta-D-GlcNAc-(1->4)-Mur2Ac(oyl-L-Ala-D-isoglutaminyl-L-Lys-D-Ala-D-Ala)-di-trans,octa-cis-undecaprenyl diphosphate + L-glutamate + ADP + phosphate + H(+); L-glutamine + H2O = L-glutamate + NH4(+)
- Lipid II isoglutaminyl synthase (glutamine-hydrolyzing) subunit MurT (EC 6.3.5.13), 3 proteins: beta-D-GlcNAc-(1->4)-Mur2Ac(oyl-L-Ala-gamma-D-Glu-L-Lys-D-Ala-D-Ala)-di-trans,octa-cis-undecaprenyl diphosphate + L-glutamine + ATP + H2O = beta-D-GlcNAc-(1->4)-Mur2Ac(oyl-L-Ala-D-isoglutaminyl-L-Lys-D-Ala-D-Ala)-di-trans,octa-cis-undecaprenyl diphosphate + L-glutamate + ADP + phosphate + H(+); beta-D-GlcNAc-(1->4)-Mur2Ac(oyl-L-Ala-gamma-D-Glu-L-Lys-D-Ala-D-Ala)-di-trans,octa-cis-undecaprenyl diphosphate + ATP = beta-D-GlcNAc-(1->4)-Mur2Ac(oyl-L-Ala-gamma-D-O-P-Glu-L-Lys-D-Ala-D-Ala)-di-trans,octa-cis-undecaprenyl diphosphate + ADP; beta-D-GlcNAc-(1->4)-Mur2Ac(oyl-L-Ala-gamma-D-O-P-Glu-L-Lys-D-Ala-D-Ala)-di-trans,octa-cis-undecaprenyl diphosphate + NH4(+) = beta-D-GlcNAc-(1->4)-Mur2Ac(oyl-L-Ala-D-isoglutaminyl-L-Lys-D-Ala-D-Ala)-di-trans,octa-cis-undecaprenyl diphosphate + phosphate + H(+)
- UDP-N-acetyl-alpha-D-muramoyl-L-alanyl-L-glutamate epimerase (EC 5.1.1.23), 3 proteins: UDP-N-acetyl-alpha-D-muramoyl-L-alanyl-L-glutamate + ATP + H2O = UDP-N-acetyl-alpha-D-muramoyl-L-alanyl-D-glutamate + AMP + diphosphate + H(+)
- L-alanine/L-glutamate racemase (EC 5.1.1.1, 5.1.1.3), 2 proteins: L-alanine = D-alanine; L-glutamate = D-glutamate; L,L-cystathionine + H2O = L-homocysteine + pyruvate + NH4(+)
- D-alanyl-D-alanine carboxypeptidase DacB (EC 3.4.16.4, 3.4.21.-), 2 proteins: Preferential cleavage: (Ac)2-L-Lys-D-Ala-|-D-Ala. Also transpeptidation of peptidyl-alanyl moieties that are N-acyl substituents of D-alanine.
- D-alanyl-D-alanine carboxypeptidase DacD (EC 3.4.16.4), 2 proteins: Preferential cleavage: (Ac)2-L-Lys-D-Ala-|-D-Ala. Also transpeptidation of peptidyl-alanyl moieties that are N-acyl substituents of D-alanine.
- Glutamate racemase 1 (EC 5.1.1.3), 2 proteins: L-glutamate = D-glutamate
- Glutamate racemase 2 (EC 5.1.1.3), 2 proteins: L-glutamate = D-glutamate
- L,D-transpeptidase 1 (EC 2.3.2.-), 2 proteins
- L,D-transpeptidase 2 (EC 2.3.2.-), 2 proteins
- L,D-transpeptidase 5 (EC 2.3.2.-), 2 proteins
- Penicillin-binding protein A1 (EC 2.4.99.28, 3.4.16.4), 2 proteins: [GlcNAc-(1->4)-Mur2Ac(oyl-L-Ala-gamma-D-Glu-L-Lys-D-Ala-D-Ala)](n)-di-trans,octa-cis-undecaprenyl diphosphate + beta-D-GlcNAc-(1->4)-Mur2Ac(oyl-L-Ala-gamma-D-Glu-L-Lys-D-Ala-D-Ala)-di-trans,octa-cis-undecaprenyl diphosphate = [GlcNAc-(1->4)-Mur2Ac(oyl-L-Ala-gamma-D-Glu-L-Lys-D-Ala-D-Ala)](n+1)-di-trans,octa-cis-undecaprenyl diphosphate + di-trans,octa-cis-undecaprenyl diphosphate + H(+); Preferential cleavage: (Ac)2-L-Lys-D-Ala-|-D-Ala. Also transpeptidation of peptidyl-alanyl moieties that are N-acyl substituents of D-alanine.
- Penicillin-binding protein A2 (EC 2.4.99.28, 3.4.16.4), 2 proteins: [GlcNAc-(1->4)-Mur2Ac(oyl-L-Ala-gamma-D-Glu-L-Lys-D-Ala-D-Ala)](n)-di-trans,octa-cis-undecaprenyl diphosphate + beta-D-GlcNAc-(1->4)-Mur2Ac(oyl-L-Ala-gamma-D-Glu-L-Lys-D-Ala-D-Ala)-di-trans,octa-cis-undecaprenyl diphosphate = [GlcNAc-(1->4)-Mur2Ac(oyl-L-Ala-gamma-D-Glu-L-Lys-D-Ala-D-Ala)](n+1)-di-trans,octa-cis-undecaprenyl diphosphate + di-trans,octa-cis-undecaprenyl diphosphate + H(+); Preferential cleavage: (Ac)2-L-Lys-D-Ala-|-D-Ala. Also transpeptidation of peptidyl-alanyl moieties that are N-acyl substituents of D-alanine.
- UDP-N-acetylglucosamine--N-acetylmuramyl-(pentapeptide) pyrophosphoryl-undecaprenol N-acetylglucosamine transferase 3 (EC 2.4.1.227), 2 proteins: di-trans,octa-cis-undecaprenyl diphospho-N-acetyl-alpha-D-muramoyl-L-alanyl-D-glutamyl-meso-2,6-diaminopimeloyl-D-alanyl-D-alanine + UDP-N-acetyl-alpha-D-glucosamine = di-trans,octa-cis-undecaprenyl diphospho-[N-acetyl-alpha-D-glucosaminyl-(1->4)]-N-acetyl-alpha-D-muramoyl-L-alanyl-D-glutamyl-meso-2,6-diaminopimeloyl-D-alanyl-D-alanine + UDP + H(+)
- Peptidoglycan editing factor PgeF (EC 3.5.-.-, 1.10.3.-), 2 proteins
- UDP-N-acetylglucosamine 1-carboxyvinyltransferase 3 (EC 2.5.1.7), 2 proteins: phosphoenolpyruvate + UDP-N-acetyl-alpha-D-glucosamine = UDP-N-acetyl-3-O-(1-carboxyvinyl)-alpha-D-glucosamine + phosphate
- Penicillin-binding protein 2a (EC 2.4.99.28, 3.4.16.4), 2 proteins: Preferential cleavage: (Ac)2-L-Lys-D-Ala-|-D-Ala. Also transpeptidation of peptidyl-alanyl moieties that are N-acyl substituents of D-alanine.; [GlcNAc-(1->4)-Mur2Ac(oyl-L-Ala-gamma-D-Glu-L-Lys-D-Ala-D-Ala)](n)-di-trans,octa-cis-undecaprenyl diphosphate + beta-D-GlcNAc-(1->4)-Mur2Ac(oyl-L-Ala-gamma-D-Glu-L-Lys-D-Ala-D-Ala)-di-trans,octa-cis-undecaprenyl diphosphate = [GlcNAc-(1->4)-Mur2Ac(oyl-L-Ala-gamma-D-Glu-L-Lys-D-Ala-D-Ala)](n+1)-di-trans,octa-cis-undecaprenyl diphosphate + di-trans,octa-cis-undecaprenyl diphosphate + H(+)
- Lysine racemase (EC 5.1.1.5, 5.1.1.12), 1 protein: L-lysine = D-lysine; L-ornithine = D-ornithine
- UDP-N-acetylmuramoyl-L-alanyl-D-glutamate--LD-lysine ligase (EC 6.3.2.37, 6.3.2.7), 1 protein: UDP-N-acetyl-alpha-D-muramoyl-L-alanyl-D-glutamate + L-lysine + ATP = UDP-N-acetyl-alpha-D-muramoyl-L-alanyl-gamma-D-glutamyl-L-lysine + ADP + phosphate + H(+); UDP-N-acetyl-alpha-D-muramoyl-L-alanyl-D-glutamate + D-lysine + ATP = N(6)-(UDP-N-acetyl-alpha-D-muramoyl-L-alanyl-gamma-D-glutamyl)-D-lysine + ADP + phosphate + H(+)
- D-alanyl-D-alanine carboxypeptidase DacA (EC 3.4.16.4, 3.5.2.6), 1 protein: Preferential cleavage: (Ac)2-L-Lys-D-Ala-|-D-Ala. Also transpeptidation of peptidyl-alanyl moieties that are N-acyl substituents of D-alanine.; a beta-lactam + H2O = a substituted beta-amino acid
- D-alanyl-D-alanine carboxypeptidase DacC (EC 3.4.16.4), 1 protein: Preferential cleavage: (Ac)2-L-Lys-D-Ala-|-D-Ala. Also transpeptidation of peptidyl-alanyl moieties that are N-acyl substituents of D-alanine.
- Penicillin-binding protein 1C (EC 2.4.99.28), 1 protein: [GlcNAc-(1->4)-Mur2Ac(oyl-L-Ala-gamma-D-Glu-L-Lys-D-Ala-D-Ala)](n)-di-trans,octa-cis-undecaprenyl diphosphate + beta-D-GlcNAc-(1->4)-Mur2Ac(oyl-L-Ala-gamma-D-Glu-L-Lys-D-Ala-D-Ala)-di-trans,octa-cis-undecaprenyl diphosphate = [GlcNAc-(1->4)-Mur2Ac(oyl-L-Ala-gamma-D-Glu-L-Lys-D-Ala-D-Ala)](n+1)-di-trans,octa-cis-undecaprenyl diphosphate + di-trans,octa-cis-undecaprenyl diphosphate + H(+)
- Peptidoglycan editing factor PgeF (EC 3.5.-.-, 3.5.4.4, 1.10.3.-, 2.4.2.1, 2.4.2.28), 1 protein: adenosine + phosphate = alpha-D-ribose 1-phosphate + adenine; inosine + phosphate = alpha-D-ribose 1-phosphate + hypoxanthine; S-methyl-5'-thioadenosine + phosphate = 5-(methylsulfanyl)-alpha-D-ribose 1-phosphate + adenine; adenosine + H2O + H(+) = inosine + NH4(+)
- Probable L,D-transpeptidase YcbB (EC 2.-.-.-), 1 protein
- Probable L,D-transpeptidase YcfS (EC 2.-.-.-), 1 protein
- Probable L,D-transpeptidase YnhG (EC 2.-.-.-), 1 protein
- Probable peptidoglycan D,D-transpeptidase PbpC (EC 3.4.16.4), 1 protein: Preferential cleavage: (Ac)2-L-Lys-D-Ala-|-D-Ala. Also transpeptidation of peptidyl-alanyl moieties that are N-acyl substituents of D-alanine.
- Lipid II flippase Amj, 1 protein
- D-alanyl-D-alanine carboxypeptidase DacB (EC 3.4.16.4), 1 protein: Preferential cleavage: (Ac)2-L-Lys-D-Ala-|-D-Ala. Also transpeptidation of peptidyl-alanyl moieties that are N-acyl substituents of D-alanine.
- D-alanyl-D-alanine carboxypeptidase DacF (EC 3.4.16.4), 1 protein: Preferential cleavage: (Ac)2-L-Lys-D-Ala-|-D-Ala. Also transpeptidation of peptidyl-alanyl moieties that are N-acyl substituents of D-alanine.
- Penicillin-binding protein 2A (EC 3.4.16.4), 1 protein: Preferential cleavage: (Ac)2-L-Lys-D-Ala-|-D-Ala. Also transpeptidation of peptidyl-alanyl moieties that are N-acyl substituents of D-alanine.
- Penicillin-binding protein 2B (EC 3.4.16.4), 1 protein: Preferential cleavage: (Ac)2-L-Lys-D-Ala-|-D-Ala. Also transpeptidation of peptidyl-alanyl moieties that are N-acyl substituents of D-alanine.
- Penicillin-binding protein 3 (EC 3.4.16.4), 1 protein: Preferential cleavage: (Ac)2-L-Lys-D-Ala-|-D-Ala. Also transpeptidation of peptidyl-alanyl moieties that are N-acyl substituents of D-alanine.
- Penicillin-binding protein 4*, 1 protein
- Penicillin-binding protein 1F (EC 2.4.99.28, 3.4.16.4), 1 protein: [GlcNAc-(1->4)-Mur2Ac(oyl-L-Ala-gamma-D-Glu-L-Lys-D-Ala-D-Ala)](n)-di-trans,octa-cis-undecaprenyl diphosphate + beta-D-GlcNAc-(1->4)-Mur2Ac(oyl-L-Ala-gamma-D-Glu-L-Lys-D-Ala-D-Ala)-di-trans,octa-cis-undecaprenyl diphosphate = [GlcNAc-(1->4)-Mur2Ac(oyl-L-Ala-gamma-D-Glu-L-Lys-D-Ala-D-Ala)](n+1)-di-trans,octa-cis-undecaprenyl diphosphate + di-trans,octa-cis-undecaprenyl diphosphate + H(+); Preferential cleavage: (Ac)2-L-Lys-D-Ala-|-D-Ala. Also transpeptidation of peptidyl-alanyl moieties that are N-acyl substituents of D-alanine.
- Penicillin-binding protein 2D (EC 2.4.99.28, 3.4.16.4), 1 protein: [GlcNAc-(1->4)-Mur2Ac(oyl-L-Ala-gamma-D-Glu-L-Lys-D-Ala-D-Ala)](n)-di-trans,octa-cis-undecaprenyl diphosphate + beta-D-GlcNAc-(1->4)-Mur2Ac(oyl-L-Ala-gamma-D-Glu-L-Lys-D-Ala-D-Ala)-di-trans,octa-cis-undecaprenyl diphosphate = [GlcNAc-(1->4)-Mur2Ac(oyl-L-Ala-gamma-D-Glu-L-Lys-D-Ala-D-Ala)](n+1)-di-trans,octa-cis-undecaprenyl diphosphate + di-trans,octa-cis-undecaprenyl diphosphate + H(+); Preferential cleavage: (Ac)2-L-Lys-D-Ala-|-D-Ala. Also transpeptidation of peptidyl-alanyl moieties that are N-acyl substituents of D-alanine.
- Penicillin-binding protein H (EC 3.4.16.4), 1 protein: Preferential cleavage: (Ac)2-L-Lys-D-Ala-|-D-Ala. Also transpeptidation of peptidyl-alanyl moieties that are N-acyl substituents of D-alanine.
- Penicillin-binding protein 4B (EC 3.4.16.4), 1 protein: Preferential cleavage: (Ac)2-L-Lys-D-Ala-|-D-Ala. Also transpeptidation of peptidyl-alanyl moieties that are N-acyl substituents of D-alanine.
- Peptidoglycan editing factor PgeF (EC 3.5.-.-, 2.4.2.1), 1 protein: inosine + phosphate = alpha-D-ribose 1-phosphate + hypoxanthine
- Penicillin-binding protein 1A/1B (EC 2.4.99.28, 3.4.16.4), 1 protein: [GlcNAc-(1->4)-Mur2Ac(oyl-L-Ala-gamma-D-Glu-L-Lys-D-Ala-D-Ala)](n)-di-trans,octa-cis-undecaprenyl diphosphate + beta-D-GlcNAc-(1->4)-Mur2Ac(oyl-L-Ala-gamma-D-Glu-L-Lys-D-Ala-D-Ala)-di-trans,octa-cis-undecaprenyl diphosphate = [GlcNAc-(1->4)-Mur2Ac(oyl-L-Ala-gamma-D-Glu-L-Lys-D-Ala-D-Ala)](n+1)-di-trans,octa-cis-undecaprenyl diphosphate + di-trans,octa-cis-undecaprenyl diphosphate + H(+); Preferential cleavage: (Ac)2-L-Lys-D-Ala-|-D-Ala. Also transpeptidation of peptidyl-alanyl moieties that are N-acyl substituents of D-alanine.
- Stage V sporulation protein D (EC 3.4.16.4), 1 protein: Preferential cleavage: (Ac)2-L-Lys-D-Ala-|-D-Ala. Also transpeptidation of peptidyl-alanyl moieties that are N-acyl substituents of D-alanine.
- Putative L,D-transpeptidase YciB (EC 2.-.-.-), 1 protein
- Putative L,D-transpeptidase YqjB (EC 2.-.-.-), 1 protein
- Aspartate racemase (EC 5.1.1.13), 1 protein: L-aspartate = D-aspartate
- D-aspartate ligase (EC 6.3.1.12), 1 protein: [beta-GlcNAc-(1->4)-Mur2Ac(oyl-L-Ala-gamma-D-Glu-L-Lys-D-Ala-D-Ala)](n) + n D-aspartate + n ATP = [beta-GlcNAc-(1->4)-Mur2Ac(oyl-L-Ala-gamma-D-Glu-6-N-(beta-D-Asp)-L-Lys-D-Ala-D-Ala)]n + n ADP + n phosphate + n H(+)
- L,D-transpeptidase 4 (EC 2.3.2.-), 1 protein
- Bifunctional aminodeoxychorismate lyase / D-amino acid transaminase (EC 2.6.1.21, 4.1.3.38), 1 protein: 4-amino-4-deoxychorismate = 4-aminobenzoate + pyruvate + H(+); D-alanine + 2-oxoglutarate = D-glutamate + pyruvate
- Probable L,D-transpeptidase 3 (EC 2.3.2.-), 1 protein
- D-alanyl-D-alanine carboxypeptidase DacB1 (EC 3.4.16.-), 1 protein
- D-alanyl-D-alanine carboxypeptidase DacB2 (EC 3.4.16.-), 1 protein
- Penicillin-binding protein PbpB, 1 protein
- Putative L,D-transpeptidase HI_1667 (EC 2.-.-.-), 1 protein
- Glutamate racemase 3 (EC 5.1.1.3), 1 protein: L-glutamate = D-glutamate
- UDP-N-acetylmuramoyl-L-alanyl-D-glutamate--2,6-diaminopimelate ligase 1 (EC 6.3.2.13), 1 protein: UDP-N-acetyl-alpha-D-muramoyl-L-alanyl-D-glutamate + meso-2,6-diaminopimelate + ATP = UDP-N-acetyl-alpha-D-muramoyl-L-alanyl-gamma-D-glutamyl-meso-2,6-diaminopimelate + ADP + phosphate + H(+)
- UDP-N-acetylmuramoyl-L-alanyl-D-glutamate--2,6-diaminopimelate ligase 2 (EC 6.3.2.13), 1 protein: UDP-N-acetyl-alpha-D-muramoyl-L-alanyl-D-glutamate + meso-2,6-diaminopimelate + ATP = UDP-N-acetyl-alpha-D-muramoyl-L-alanyl-gamma-D-glutamyl-meso-2,6-diaminopimelate + ADP + phosphate + H(+)
- Putative L,D-transpeptidase LppS (EC 2.3.2.-), 1 protein
- Putative transglycosylase H16_A0665 (EC 2.4.2.-), 1 protein
- L,D-transpeptidase Mb0493 (EC 2.3.2.-), 1 protein
- Penicillin-binding protein A3 (EC 2.4.99.28, 3.4.16.4), 1 protein: [GlcNAc-(1->4)-Mur2Ac(oyl-L-Ala-gamma-D-Glu-L-Lys-D-Ala-D-Ala)](n)-di-trans,octa-cis-undecaprenyl diphosphate + beta-D-GlcNAc-(1->4)-Mur2Ac(oyl-L-Ala-gamma-D-Glu-L-Lys-D-Ala-D-Ala)-di-trans,octa-cis-undecaprenyl diphosphate = [GlcNAc-(1->4)-Mur2Ac(oyl-L-Ala-gamma-D-Glu-L-Lys-D-Ala-D-Ala)](n+1)-di-trans,octa-cis-undecaprenyl diphosphate + di-trans,octa-cis-undecaprenyl diphosphate + H(+); Preferential cleavage: (Ac)2-L-Lys-D-Ala-|-D-Ala. Also transpeptidation of peptidyl-alanyl moieties that are N-acyl substituents of D-alanine.
- UDP-N-acetylmuramyl-tripeptide synthetase 2 (EC 6.3.2.-), 1 protein
- Probable peptidoglycan D,D-transpeptidase FtsI (EC 3.4.16.4), 1 protein: Preferential cleavage: (Ac)2-L-Lys-D-Ala-|-D-Ala. Also transpeptidation of peptidyl-alanyl moieties that are N-acyl substituents of D-alanine.
- Peptidoglycan D,D-transpeptidase MAB_3167c (EC 3.4.16.4), 1 protein: Preferential cleavage: (Ac)2-L-Lys-D-Ala-|-D-Ala. Also transpeptidation of peptidyl-alanyl moieties that are N-acyl substituents of D-alanine.
- Peptidoglycan editing factor PgeF (EC 3.5.-.-, 3.5.4.4, 2.4.2.1, 2.4.2.28), 1 protein: adenosine + phosphate = alpha-D-ribose 1-phosphate + adenine; inosine + phosphate = alpha-D-ribose 1-phosphate + hypoxanthine; S-methyl-5'-thioadenosine + phosphate = 5-(methylsulfanyl)-alpha-D-ribose 1-phosphate + adenine; adenosine + H2O + H(+) = inosine + NH4(+)
- Immunity factor ScrI (EC 2.3.2.-), 1 protein
- Vancomycin C-type resistance protein VanC2 (EC 6.3.2.35), 1 protein: D-serine + D-alanine + ATP = D-alanyl-D-serine + ADP + phosphate + H(+)
- Putative L,D-transpeptidase in ATP synthase subunits region ORF 5 (EC 2.-.-.-), 1 protein
